The TNF-mediated signaling activates the canonical NF-kappa-B pathway (Human).
GO-CAM causal activity model. Organism: Homo sapiens.

Activities:
1. ubiquitin protein ligase activity, enabled by BIRC2 [PMID 21931591]
   input: RIPK1 [PMID 21931591]
   occurs in: cytoplasm [PMID 18239673]
   part of: protein K63-linked ubiquitination (part of positive regulation of canonical NF-kappaB signal transduction) [PMID 21931591]
   directly positively regulates (+) step 3 (RNF31 ubiquitin protein ligase activity) [PMID 21931591]
2. ubiquitin protein ligase activity, enabled by BIRC3 [PMID 21931591]
   input: RIPK1 [PMID 21931591]
   occurs in: cytoplasm [PMID 15265700]
   part of: protein ubiquitination (part of positive regulation of canonical NF-kappaB signal transduction) [PMID 21931591]
   directly positively regulates (+) step 3 (RNF31 ubiquitin protein ligase activity) [PMID 21931591]
3. ubiquitin protein ligase activity, enabled by RNF31 (part of LUBAC complex) [PMID 21455173]
   input: RIPK1 [PMID 21455173]
   part of: protein linear polyubiquitination (part of positive regulation of canonical NF-kappaB signal transduction) [PMID 21455173]
   directly positively regulates (+) step 7 (RIPK1 signaling adaptor activity) [PMID 21455173]
4. cytokine activity, enabled by TNF [PMID 16284179]
   input: TNFRSF1A [PMID 16284179]
   occurs in: extracellular region [PMID 6392892]
   part of: tumor necrosis factor-mediated signaling pathway [PMID 16284179]
   directly positively regulates (+) step 5 (TNFRSF1A tumor necrosis factor receptor activity) [PMID 16284179]
5. tumor necrosis factor receptor activity, enabled by TNFRSF1A [PMID 41922760]
   occurs in: plasma membrane [PMID 31937565]
   part of: tumor necrosis factor-mediated signaling pathway [PMID 41922760]
   directly positively regulates (+) step 6 (TRADD signaling adaptor activity) [PMID 41922760]
6. signaling adaptor activity, enabled by TRADD (part of tumor necrosis factor receptor superfamily complex) [PMID 41922760]
   input: TNFRSF1A [PMID 41922760]; RIPK1 [PMID 41922760]
   occurs in: cytoplasmic side of plasma membrane [PMID 7758105]
   part of: tumor necrosis factor-mediated signaling pathway [PMID 41922760]
   directly positively regulates (+) step 7 (RIPK1 signaling adaptor activity) [PMID 41922760]
7. signaling adaptor activity, enabled by RIPK1 (part of tumor necrosis factor receptor superfamily complex) [PMID 41922760]
   input: TAB2 [PMID 15327770]
   part of: positive regulation of canonical NF-kappaB signal transduction [PMID 15327770]
   directly negatively regulates (-) step 8 (RIPK1 protein serine/threonine kinase activity) [PMID 41922760]
   directly positively regulates (+) step 9 (TAB2 K63-linked polyubiquitin modification-dependent protein binding) [PMID 41922760]
8. protein serine/threonine kinase activity, enabled by RIPK1 [PMID 22817896]
   input: RIPK3 [PMID 22817896]
   occurs in: cytoplasm [GO_REF:0000024]
   part of: necroptotic signaling pathway [PMID 22817896]
9. K63-linked polyubiquitin modification-dependent protein binding, enabled by TAB2 [PMID 15327770]
   part of: positive regulation of canonical NF-kappaB signal transduction [PMID 15327770]
   directly positively regulates (+) step 10 (MAP3K7 protein serine/threonine kinase activity) [PMID 15327770]
10. protein serine/threonine kinase activity, enabled by MAP3K7 [PMID 11460167]
   input: IKBKB [PMID 11460167]
   part of: positive regulation of canonical NF-kappaB signal transduction [PMID 10882101]
   directly positively regulates (+) step 11 (IKBKB IkappaB kinase activity) [PMID 11460167]
11. IkappaB kinase activity, enabled by IKBKB [PMID 9346484]
   input: NFKBIA [PMID 9346484]
   occurs in: cytoplasm [PMID 9804806]
   part of: positive regulation of canonical NF-kappaB signal transduction [PMID 9346484]

Gene products: BIRC2, BIRC3, IKBKB, MAP3K7, NFKBIA, RIPK1, RIPK3, RNF31, TAB2, TNF, TNFRSF1A, TRADD